3-phenylpropanoate degradation in Escherichia coli (strain 55989 / EAEC)

Class: Aromatic compound metabolism

Member: 3-phenylpropionate-dihydrodiol/cinnamic acid-dihydrodiol dehydrogenase, gene hcaB (EC55989_2827), UniProt B7LDD3, EC 1.3.1.87
  3-(cis-5,6-dihydroxycyclohexa-1,3-dien-1-yl)propanoate + NAD(+) = 3-(2,3-dihydroxyphenyl)propanoate + NADH + H(+) [RHEA:25062]
  (2E)-3-(cis-5,6-dihydroxycyclohexa-1,3-dien-1-yl)prop-2-enoate + NAD(+) = (2E)-3-(2,3-dihydroxyphenyl)prop-2-enoate + NADH + H(+) [RHEA:25066]
  Evidence for the pathway: by sequence model
Member: 3-phenylpropionate/cinnamic acid dioxygenase ferredoxin--NAD(+) reductase component, gene hcaD (EC55989_2828), UniProt B7LDD4, EC 1.18.1.3
  2 reduced [2Fe-2S]-[ferredoxin] + NAD(+) + H(+) = 2 oxidized [2Fe-2S]-[ferredoxin] + NADH [RHEA:16521]
  Cofactors: FAD
  Function: Part of the multicomponent 3-phenylpropionate dioxygenase, that converts 3-phenylpropionic acid (PP) and cinnamic acid (CI) into 3-phenylpropionate-dihydrodiol (PP-dihydrodiol) and cinnamic acid-dihydrodiol (CI-dihydrodiol), respectively.
  Evidence for the pathway: by sequence model
Member: 3-phenylpropionate/cinnamic acid dioxygenase subunit beta, gene hcaF (EC55989_2825), UniProt B7LDD1, EC 1.14.12.19
  3-phenylpropanoate + NADH + O2 + H(+) = 3-(cis-5,6-dihydroxycyclohexa-1,3-dien-1-yl)propanoate + NAD(+) [RHEA:20357]
  (E)-cinnamate + NADH + O2 + H(+) = (2E)-3-(cis-5,6-dihydroxycyclohexa-1,3-dien-1-yl)prop-2-enoate + NAD(+) [RHEA:25058]
  Function: Part of the multicomponent 3-phenylpropionate dioxygenase. Converts 3-phenylpropionic acid (PP) and cinnamic acid (CI) into 3-phenylpropionate-dihydrodiol (PP-dihydrodiol) and cinnamic acid-dihydrodiol (CI-dihydrodiol), respectively.
  Evidence for the pathway: by sequence model
Member: 3-(3-hydroxy-phenyl)propionate/3-hydroxycinnamic acid hydroxylase, gene mhpA (EC55989_0354), UniProt B7L503, EC 1.14.13.127
  3-(3-hydroxyphenyl)propanoate + NADH + O2 + H(+) = 3-(2,3-dihydroxyphenyl)propanoate + NAD(+) + H2O [RHEA:24785]
  (2E)-3-(3-hydroxyphenyl)prop-2-enoate + NADH + O2 + H(+) = (2E)-3-(2,3-dihydroxyphenyl)prop-2-enoate + NAD(+) + H2O [RHEA:27846]
  Cofactors: FAD
  Evidence for the pathway: by sequence model
Member: 2,3-dihydroxyphenylpropionate/2,3-dihydroxicinnamic acid 1,2-dioxygenase, gene mhpB (EC55989_0355), UniProt B7L504, EC 1.13.11.16
  3-(2,3-dihydroxyphenyl)propanoate + O2 = (2Z,4E)-2-hydroxy-6-oxonona-2,4-dienedioate + H(+) [RHEA:23840]
  (2E)-3-(2,3-dihydroxyphenyl)prop-2-enoate + O2 = (2Z,4E,7E)-2-hydroxy-6-oxonona-2,4,7-trienedioate + H(+) [RHEA:25054]
  Cofactors: Fe(2+)
  Function: Catalyzes the non-heme iron(II)-dependent oxidative cleavage of 2,3-dihydroxyphenylpropionic acid and 2,3-dihydroxicinnamic acid into 2-hydroxy-6-ketononadienedioate and 2-hydroxy-6-ketononatrienedioate, respectively.
  Evidence for the pathway: by sequence model
Member: 2-hydroxy-6-oxononadienedioate/2-hydroxy-6-oxononatrienedioate hydrolase, gene mhpC (EC55989_0356), UniProt B7L505, EC 3.7.1.14
  (2Z,4E)-2-hydroxy-6-oxonona-2,4-dienedioate + H2O = (2Z)-2-hydroxypenta-2,4-dienoate + succinate + H(+) [RHEA:34187]
  (2Z,4E,7E)-2-hydroxy-6-oxonona-2,4,7-trienedioate + H2O = (2Z)-2-hydroxypenta-2,4-dienoate + fumarate + H(+) [RHEA:34191]
  Evidence for the pathway: by sequence model
Member: 2-keto-4-pentenoate hydratase, gene mhpD (EC55989_0357), UniProt B7L506, EC 4.2.1.80
  (S)-4-hydroxy-2-oxopentanoate = (2Z)-2-hydroxypenta-2,4-dienoate + H2O [RHEA:22580]
  Cofactors: a divalent metal cation
  Function: Catalyzes the conversion of 2-hydroxypentadienoic acid (enolic form of 2-oxopent-4-enoate) to 4-hydroxy-2-ketopentanoic acid.
  Evidence for the pathway: by sequence model
Member: 4-hydroxy-2-oxovalerate aldolase, gene mhpE (EC55989_0359), UniProt B7L508, EC 4.1.3.39
  (S)-4-hydroxy-2-oxopentanoate = acetaldehyde + pyruvate [RHEA:22624]
  Evidence for the pathway: by sequence model
Member: Acetaldehyde dehydrogenase, gene mhpF (EC55989_0358), UniProt B7L507, EC 1.2.1.10
  acetaldehyde + NAD(+) + CoA = acetyl-CoA + NADH + H(+) [RHEA:23288]
  Evidence for the pathway: by sequence model
